Regulon: BLH3 regulon
Species: Arabidopsis thaliana
Database: AGRIS AtRegNet
Regulator gene: AT1G75410, BEL1-like homeodomain 3

Targets (1):
- C4H (AT2G30490), cinnamate-4-hydroxylase: direct, Taylor-Teeples et al. 2014, PMID 25533953
